Fumarate hydratase (gene FH, UniProt B1ANK7, HMDBP07368, locus 1q42.1); also called SubName: Fumarate hydratase, isoform CRA_c, SubName: cDNA, FLJ92753, Homo sapiens fumarate hydratase (FH), nuclear gene encodingmitochondrial protein, mRNA

Organism: Homo sapiens
Type: enzyme
EC: 4.2.1.2
General function: Involved in fumarate hydratase activity
Domains: Lyase_1 (PF00206), FumaraseC_C (PF10415)

Associated metabolites
Malic acid; Fumaric acid; Water

Gene Ontology
Component: macromolecular complex; protein complex; tricarboxylic acid cycle enzyme complex
Function: catalytic activity; lyase activity; carbon-oxygen lyase activity; hydro-lyase activity; fumarate hydratase activity
Process: metabolic process; cellular metabolic process; organic acid metabolic process; oxoacid metabolic process; carboxylic acid metabolic process; cofactor metabolic process; coenzyme metabolic process; acetyl-coa metabolic process; acetyl-coa catabolic process; tricarboxylic acid cycle; dicarboxylic acid metabolic process; fumarate metabolic process